Sco1, Coa5, Cox10 mouse PMID:36301669
Organism: Mus musculus
Type: Gene Ontology causal activity model
Gene products: Coa5, Cox10, Sco1

Activities:
1. activity of Sco1 [mutant phenotype: PMID 36301669]
   occurs in: hepatocyte [PMID 36301669]
   is causally upstream of or within homeostasis of number of cells [mutant phenotype: PMID 36301669]
2. activity of Sco1 [mutant phenotype: PMID 36301669]
   occurs in: hepatocyte [PMID 36301669]
   is causally upstream of or within leukocyte differentiation [mutant phenotype: PMID 36301669]
3. activity of Sco1 [mutant phenotype: PMID 36301669]
   occurs in: hepatocyte [PMID 36301669]
   is causally upstream of or within thymus development [mutant phenotype: PMID 36301669]
4. activity of Sco1 [mutant phenotype: PMID 36301669]
   occurs in: hepatocyte [PMID 36301669]
   is causally upstream of or within spleen development [mutant phenotype: PMID 36301669]
5. activity of Sco1 [mutant phenotype: PMID 36301669]
   occurs in: hepatocyte [PMID 36301669]
   is causally upstream of or within immune response [mutant phenotype: PMID 36301669]
6. activity of Sco1 [mutant phenotype: PMID 36301669]
   occurs in: hepatocyte [PMID 36301669]
   is causally upstream of or within copper ion homeostasis [mutant phenotype: PMID 36301669]
7. activity of Sco1 [mutant phenotype: PMID 36301669]
   occurs in: hepatocyte [PMID 36301669]
   is causally upstream of or within liver development [mutant phenotype: PMID 36301669]
8. activity of Coa5 [mutant phenotype: PMID 36301669]
   is causally upstream of or within multicellular organism growth [mutant phenotype: PMID 36301669]
9. activity of Cox10 [mutant phenotype: PMID 36301669]
   is causally upstream of or within multicellular organism growth [mutant phenotype: PMID 36301669]
10. activity of Coa5 [mutant phenotype: PMID 36301669]
   is causally upstream of or within leukocyte differentiation [mutant phenotype: PMID 36301669]
11. activity of Cox10 [mutant phenotype: PMID 36301669]
   is causally upstream of or within leukocyte differentiation [mutant phenotype: PMID 36301669]
12. activity of Coa5 [mutant phenotype: PMID 36301669]
   is causally upstream of or within copper ion homeostasis [mutant phenotype: PMID 36301669]
13. activity of Cox10 [mutant phenotype: PMID 36301669]
   is causally upstream of or within copper ion homeostasis [mutant phenotype: PMID 36301669]
14. activity of Sco1 [mutant phenotype: PMID 36301669]
   is causally upstream of or within intracellular zinc ion homeostasis [mutant phenotype: PMID 36301669]
15. activity of Sco1 [mutant phenotype: PMID 36301669]
   is causally upstream of or within intracellular iron ion homeostasis [mutant phenotype: PMID 36301669]
16. activity of Sco1 [mutant phenotype: PMID 36301669]
   is causally upstream of or within multicellular organism growth [mutant phenotype: PMID 36301669]
17. activity of Coa5 [mutant phenotype: PMID 36301669]
   is causally upstream of or within spleen development [mutant phenotype: PMID 36301669]
18. activity of Coa5 [mutant phenotype: PMID 36301669]
   is causally upstream of or within thymus development [mutant phenotype: PMID 36301669]